Curated chemical-gene interactions, Comparative Toxicogenomics Database
Organism: Homo sapiens

The compound results in increased activity of protein:
- CASP3, CASP9 (PMID 19905986)

Effects on cell and tissue processes:
- the compound results in increased apoptotic DNA fragmentation, in Blood Cells, HL-60 Cells (PMID 19905986)
- alpha-Tocopherol inhibits the reaction [the compound results in increased apoptotic process], in Blood Cells, HL-60 Cells (PMID 19905986)
- the compound results in increased apoptotic process, in Blood Cells, HL-60 Cells (PMID 19905986)

Compound: C60-bis(N,N-dimethylpyrrolidinium) (MeSH C547107)
